The Notch signaling pathway
Current views on the role of Notch signaling and the pathogenesis of human leukemia. Joanna Pancewicz, et al. BMC Cancer. 2011;11:502-502. PMC3262490, F2

The Notch signaling pathway. The initiation of the Notch signaling pathway begins when the Notch ligand binds to the Notch receptor. This action triggers two proteolytic cleavages by ADAM-type protease (S2) and γ-secretase (S3), respectively. Following cleavages, the activated form of Notch is released (NICD) and is translocated to the nucleus, where NICD forms complexes with specific DNA-binding proteins (CBF1/Suppressor of Hairless/LAG-1 and Mastermind/SEL-8). Afterward the transcriptional process of target genes is initiated. MAML1: Mastermind-like 1 protein; CBF1: DNA-binding transcription factor.
